A microbial biotransformation rule
Aerobic Likelihood: Neutral
EAWAG-BBD Reaction(s):
- 1,2-bis(4-Hydroxyphenyl)-2-propanol (CC(O)(Cc1ccc(O)cc1)c1ccc(O)cc1) => 4,4'-Dihydroxy-alpha-methylstilbene (C\C(=C/c1ccc(O)cc1)c1ccc(O)cc1) + H2O; catalysed by 1,2-bis(4-hydroxyphenyl)-2-proponol dehydratase (EC 4.2.1.-); reference: Spivack J, Leib TK, Lobos JH. J Biol Chem (1994) 269(10): 7323-9.
Enzymes whose known reactions match this rule in silico (enviLink):  (EC 4.2.1.-).

Rule bt0226: 1,2-bis(4-Hydroxyphenyl)-2-propanol derivative -> 4,4'-Dihydroxy-alpha-methylstilbene derivative.